Subunit: PRKAR1B
Organism: Homo sapiens

Complexes listed under this subunit:
1. PRKAR1B x4 [PDB; PDB:4f9k]